Pathway figure: Amyloid precursor protein (APP) processing pathway [-]
Paper: Transthyretin and the brain re-visited: Is neuronal synthesis of transthyretin protective in Alzheimer's disease?. Xinyi Li, et al. Mol Neurodegener. 2011;6:79-79. PMC3267701, F1
Candidate Homo sapiens genes, from OCR of the figure and alias matching: TTR, LRP1, EGFR

Caption: Amyloid precursor protein (APP) processing pathway [-] . AICD, AβPP intracellular domain; C83 (C99), carboxy-terminal fragments C83 (C99); DR6, death receptor 6; LRP, lipoprotein receptor-related protein; sAPP, secreted AβPP fragment; TTR, transthyretin. Degradation, see 'Clearance of Aβ' of the text for details. Involvement of TTR regulation: it has been suggested that APP or its fragments up-regulate TTR [,,].
